DHA (cpd00904) in ModelSEED biochemistry

formula C19H28O2, charge 0, mass 288.0; SMILES C[C@]12CC[C@H](O)CC1=CC[C@@H]1[C@@H]2CC[C@]2(C)C(=O)CC[C@@H]12; InChIKey FMGSKLZLMKYGDP-USOAJAOKSA-N

Synonyms: 3-BETA-HYDROXY-5-ANDROSTEN-17-ONE; 3-beta-hydroxyandrost-5-en-17-one; 3beta-Hydroxyandrost-5-en-17-one; 3beta-hydroxyandrost-5-en-17-one; DHEA; Dehydroepiandrosterone; Dehydroisoandrosterone; Intrarosa

KEGG C01227; MetaCyc 3-BETA-HYDROXYANDROST-5-EN-17-ONE; ChEBI 28689; BiGG dhea

Formed in:
- NADPH + O2 + 17alpha-Hydroxypregnenolone => H2O + NADP + Acetate + DHA (rxn02443, EC 4.1.2.30)
- H2O + Dehydroepiandrosterone sulfate => Sulfate + H+ + DHA (rxn02444, EC 3.1.6.2)
- NAD + Androstenediol <=> NADH + H+ + DHA (rxn02446, EC 1.1.1.51)
- NADP + Androstenediol <=> NADPH + H+ + DHA (rxn02447, EC 1.1.1.51)
- 17alpha-Hydroxypregnenolone <=> Acetaldehyde + DHA (rxn12159, EC 4.1.2.30)
- O2 + 17alpha-Hydroxypregnenolone + AH2 <=> H2O + Acetate + DHA + A (rxn12160, EC 1.14.99.9)
- Androsterone + Acceptor <=> DHA + Donor-H2 (rxn23145, EC 1.3.99.5)
- 2 NADPH + O2 + 2 H+ + 17alpha-Hydroxypregnenolone => 2 H2O + 2 NADP + Acetaldehyde + DHA (rxn26972, EC 4.1.2.30)
- H2O + 3-beta-hydroxyandrost-5-en-17-one 3-sulfate => Sulfate + H+ + DHA (rxn27223, EC 3.1.6.2)
- O2 + 17alpha-Hydroxypregnenolone + Reduced flavin <=> H2O + Acetate + 2 H+ + DHA + Flavin (rxn43053, EC 1.14.14.32)
- NADP + Androsterone <=> NADPH + H+ + DHA (rxn43917)
- O2 + 17alpha-Hydroxypregnenolone + reduced [NADPH--hemoprotein reductase] <=> H2O + Acetate + 2 H+ + DHA + oxidized [NADPH--hemoprotein reductase] (rxn52919)
Consumed in:
- NAD + DHA <=> NADH + H+ + Androstenedione (rxn01337, EC 1.1.1.145, 5.3.3.1)
- NADP + DHA <=> NADPH + H+ + Androstenedione (rxn01339, EC 1.1.1.145, 5.3.3.1)
- 3-phosphoadenylylsulfate + DHA <=> Adenosine 3-5-bisphosphate + H+ + Dehydroepiandrosterone sulfate (rxn02445, EC 2.8.2.2)
- NADPH + O2 + H+ + DHA => H2O + NADP + 16alpha-Hydroxydehydroepiandrosterone (rxn02448, EC 1.14.14.1)
- NADPH + O2 + H+ + DHA => H2O + NADP + 7alpha-OH-DHEA (rxn14327, EC 1.14.13.17)
- NAD + DHA <=> NADH + H+ + 5-Androstene-3,17-dione (rxn16804, EC 1.1.1.145, 1.1.1.51)
- O2 + DHA + reduced [NADPH--hemoprotein reductase] <=> H2O + H+ + 7alpha-OH-DHEA + oxidized [NADPH--hemoprotein reductase] (rxn52229)
- O2 + DHA + reduced [NADPH--hemoprotein reductase] <=> H2O + H+ + 16alpha-Hydroxydehydroepiandrosterone + oxidized [NADPH--hemoprotein reductase] (rxn52423)
- UDP-glucose + DHA <=> UDP + H+ + dehydroepiandrosterone 3-beta-D-glucoside (rxn55131)
- 3-phosphoadenylylsulfate + DHA <=> Adenosine 3-5-bisphosphate + H+ + 3-beta-hydroxyandrost-5-en-17-one 3-sulfate (rxn59480)